SynGO synapse annotation of Bin1
GO-CAM causal activity model. Organism: Mus musculus.
Rationale: BIN1_MOUSE was identified in the proteome of the immuno-purified presynaptic active zone from mouse brain.. Experimental description: "C57BL/6N mice of both sexes and 12-13 weeks of age were obtained from Charles River (Sulzfeld, Germany) or from in-house breeding." p. 115
Gene products: Bin1

Annotated activities:
1. activity of Bin1 [cell fractionation, mass spectrometry: PMID 24534009]
   occurs in: synapse (part of brain) [PMID 24534009]